Caption: Biosynthetic Pathway and Regulation of Ethylene.The formation of S-AdoMet is catalyzed by SAM synthetase from the methionine at the expense of one molecule of ATP per molecule of S-AdoMet synthesized. S-AdoMet is the methyl group donor for many cellular molecules (Methylated Acceptors), including nucleic acids, proteins, and lipids. In addition, S-AdoMet is the precursor of the polyamine synthesis pathway (Spermidine/Spermine biosynthesis pathway). ACC is the immediate precursor of ethylene. The rate-limiting step of ethylene synthesis is the conversion of S-AdoMet to ACC by ACC synthase under most conditions. MTA is the by-product generated along with ACC production by ACC synthase. Recycling of MTA back to methionine conserves the methylthio group and is able to maintain a constant concentration of cellular methionine even when ethylene is rapidly synthesized. Malonylation of ACC to malonyl-ACC (MACC) deprives the ACC pool and reduces the ethylene production. ACC oxidase catalyses the final step of ethylene synthesis using ACC as substrate and generates carbon dioxide and cyanide. Transcriptional regulation of both ACC synthase and ACC oxidase is indicated by dashed arrows. Reversible phosphorylation of ACC synthase is hypothesized and may be induced by unknown phosphatases (Ptase) and kinases, the latter presumably activated by stresses. Both native and phosphorylated form (ACC synthase-Pi) of ACC synthase are functional, although the native ACC synthase may be less stable or active in vivo. A hypothetical inhibitor is associated with ACC synthase at the carboxyl end and may be dissociated from the enzyme if it is modified by phosphorylation at the vicinity.
Paper: Ethylene Biosynthesis and Signaling Networks. Kevin L.-C. Wang, et al. Plant Cell. 2002;14(Suppl):s131-s151. PMC151252, F1
Pathway figure: Biosynthetic Pathway and Regulation of Ethylene.The formation of S-AdoMet is catalyzed by SAM synthetase from the methionine at the expense of one molecule of ATP per molecule of S-AdoMet synthesized
